Reaction: H2O + Isoprimeverose <-> alpha-D-Xylose + alpha-D-Glucose (SABIO-RK)
MetaNetX Reaction: MNXR172405

Sulfolobus solfataricus: alpha-D-xyloside xylohydrolase (EC 3.2.1.177), xylS (Q9P999). Source: Identification and molecular characterization of the first alpha -xylosidase from an archaeon (PMID 10801892).
  Isoprimeverose + H2O => alpha-D-Glucose + alpha-D-Xylose; recombinant; pH 5.5, 65 °C; kcat 31 ± 1.5 s^-1, kcat/Km(Isoprimeverose) 1070 M^-1 s^-1, concentration(unknown compound) 0.005 to 0.01 mg/ml, concentration(Isoprimeverose) 0.0002 to 0.1 M, Km(Isoprimeverose) 0.0289 ± 0.0035 M